Heterotrimeric GPCR signaling pathway (through_G alpha s_ACs_PKA_BRaf_and_ERKcascade)(canonical) ( GPCR signaling (G alpha s, PKA and ERK) ) (part 7 of 13)
Source: INOH, through Pathway Commons. Organism: Homo sapiens.
Pathway Commons derived these pairs by rule from the database's reactions. Any PMIDs belong to those reactions, and may not test the pair. Where INOH names a whole class, such as kinases, every member is listed, tested or not.

Relations between its molecules:
Found in complexes with one another: EDN2, FZD2 [PMID 14734786].
Found in complexes with one another: EDN3, FZD2 [PMID 14734786].
Found in complexes with one another: EGF, FZD2 [PMID 14734786].
Found in complexes with one another: EPO, FZD2 [PMID 14734786].
Found in complexes with one another: EREG, FZD2 [PMID 14734786].
Found in complexes with one another: FASLG, FZD2 [PMID 14734786].
Found in complexes with one another: FGF1, FZD2 [PMID 14734786].
Found in complexes with one another: FGF10, FZD2 [PMID 14734786].
Found in complexes with one another: FGF11, FZD2 [PMID 14734786].
Found in complexes with one another: FGF13, FZD2 [PMID 14734786].
Found in complexes with one another: FGF14, FZD2 [PMID 14734786].
Found in complexes with one another: FGF16, FZD2 [PMID 14734786].
Found in complexes with one another: FGF17, FZD2 [PMID 14734786].
Found in complexes with one another: FGF18, FZD2 [PMID 14734786].
Found in complexes with one another: FGF19, FZD2 [PMID 14734786].
Found in complexes with one another: FGF2, FZD2 [PMID 14734786].
Found in complexes with one another: FGF20, FZD2 [PMID 14734786].
Found in complexes with one another: FGF21, FZD2 [PMID 14734786].
Found in complexes with one another: FGF22, FZD2 [PMID 14734786].
Found in complexes with one another: FGF23, FZD2 [PMID 14734786].
Found in complexes with one another: FGF3, FZD2 [PMID 14734786].
Found in complexes with one another: FGF4, FZD2 [PMID 14734786].
Found in complexes with one another: FGF5, FZD2 [PMID 14734786].
Found in complexes with one another: FGF6, FZD2 [PMID 14734786].
Found in complexes with one another: FGF7, FZD2 [PMID 14734786].
Found in complexes with one another: FGF8, FZD2 [PMID 14734786].
Found in complexes with one another: FGF9, FZD2 [PMID 14734786].
Found in complexes with one another: FSHB, FZD2 [PMID 14734786].
Found in complexes with one another: FZD2, GAL [PMID 14734786].
Found in complexes with one another: FZD2, GAST [PMID 14734786].
Found in complexes with one another: FZD2, GCG [PMID 14734786].
Found in complexes with one another: FZD2, GDF10 [PMID 14734786].
Found in complexes with one another: FZD2, GDF11 [PMID 14734786].
Found in complexes with one another: FZD2, GDF2 [PMID 14734786].
Found in complexes with one another: FZD2, GDF3 [PMID 14734786].
Found in complexes with one another: FZD2, GDF5 [PMID 14734786].
Found in complexes with one another: FZD2, GDF6 [PMID 14734786].
Found in complexes with one another: FZD2, GDF7 [PMID 14734786].
Found in complexes with one another: FZD2, GDF9 [PMID 14734786].
Found in complexes with one another: FZD2, GDNF [PMID 14734786].
Found in complexes with one another: FZD2, GH1 [PMID 14734786].
Found in complexes with one another: FZD2, GHRH [PMID 14734786].
Found in complexes with one another: FZD2, GIP [PMID 14734786].
Found in complexes with one another: FZD2, GNRH1 [PMID 14734786].
Found in complexes with one another: FZD2, GRP [PMID 14734786].
Found in complexes with one another: FZD2, HBEGF [PMID 14734786].
Found in complexes with one another: FZD2, HGF [PMID 14734786].
Found in complexes with one another: FZD2, IFNA1 [PMID 14734786].
Found in complexes with one another: FZD2, IFNA10 [PMID 14734786].
Found in complexes with one another: FZD2, IFNA13 [PMID 14734786].
Found in complexes with one another: FZD2, IFNA14 [PMID 14734786].
Found in complexes with one another: FZD2, IFNA16 [PMID 14734786].
Found in complexes with one another: FZD2, IFNA17 [PMID 14734786].
Found in complexes with one another: FZD2, IFNA2 [PMID 14734786].
Found in complexes with one another: FZD2, IFNA21 [PMID 14734786].
Found in complexes with one another: FZD2, IFNA4 [PMID 14734786].
Found in complexes with one another: FZD2, IFNA5 [PMID 14734786].
Found in complexes with one another: FZD2, IFNA6 [PMID 14734786].
Found in complexes with one another: FZD2, IFNA7 [PMID 14734786].
Found in complexes with one another: FZD2, IFNA8 [PMID 14734786].
Found in complexes with one another: FZD2, IFNB1 [PMID 14734786].
Found in complexes with one another: FZD2, IFNG [PMID 14734786].
Found in complexes with one another: FZD2, IFNW1 [PMID 14734786].
Found in complexes with one another: FZD2, IGF1 [PMID 14734786].
Found in complexes with one another: FZD2, IGF2 [PMID 14734786].
Found in complexes with one another: FZD2, IHH [PMID 14734786].
Found in complexes with one another: FZD2, IL10 [PMID 14734786].
Found in complexes with one another: FZD2, IL11 [PMID 14734786].
Found in complexes with one another: FZD2, IL12A [PMID 14734786].
Found in complexes with one another: FZD2, IL12B [PMID 14734786].
Found in complexes with one another: FZD2, IL13 [PMID 14734786].
Found in complexes with one another: FZD2, IL15 [PMID 14734786].
Found in complexes with one another: FZD2, IL16 [PMID 14734786].
Found in complexes with one another: FZD2, IL17A [PMID 14734786].
Found in complexes with one another: FZD2, IL18 [PMID 14734786].
Found in complexes with one another: FZD2, IL1A [PMID 14734786].
Found in complexes with one another: FZD2, IL1B [PMID 14734786].
Found in complexes with one another: FZD2, IL3 [PMID 14734786].
Found in complexes with one another: FZD2, IL4 [PMID 14734786].
Found in complexes with one another: FZD2, IL5 [PMID 14734786].
Found in complexes with one another: FZD2, IL6 [PMID 14734786].
Found in complexes with one another: FZD2, IL7 [PMID 14734786].
Found in complexes with one another: FZD2, IL9 [PMID 14734786].
Found in complexes with one another: FZD2, INHA [PMID 14734786].
Found in complexes with one another: FZD2, INHBA [PMID 14734786].
Found in complexes with one another: FZD2, INHBB [PMID 14734786].
Found in complexes with one another: FZD2, INHBC [PMID 14734786].
Found in complexes with one another: FZD2, INHBE [PMID 14734786].
Found in complexes with one another: FZD2, INS [PMID 14734786].
Found in complexes with one another: FZD2, JAG1 [PMID 14734786].
Found in complexes with one another: FZD2, JAG2 [PMID 14734786].
Found in complexes with one another: FZD2, KITLG [PMID 14734786].
Found in complexes with one another: FZD2, KNG1 [PMID 14734786].
Found in complexes with one another: FZD2, LEP [PMID 14734786].
Found in complexes with one another: FZD2, LHB [PMID 14734786].
Found in complexes with one another: FZD2, LIF [PMID 14734786].
Found in complexes with one another: FZD2, LTA [PMID 14734786].
Found in complexes with one another: FZD2, MLN [PMID 14734786].
Found in complexes with one another: FZD2, MSTN [PMID 14734786].
Found in complexes with one another: FZD2, NDP [PMID 14734786].
Found in complexes with one another: FZD2, NGF [PMID 14734786].
Found in complexes with one another: FZD2, NODAL [PMID 14734786].
Found in complexes with one another: FZD2, NPPA [PMID 14734786].
Found in complexes with one another: FZD2, NPY [PMID 14734786].
Found in complexes with one another: FZD2, NRG1 [PMID 14734786].
Found in complexes with one another: FZD2, NRG2 [PMID 14734786].
Found in complexes with one another: FZD2, NRG3 [PMID 14734786].
Found in complexes with one another: FZD2, NRG4 [PMID 14734786].
Found in complexes with one another: FZD2, NTF3 [PMID 14734786].
Found in complexes with one another: FZD2, NTF4 [PMID 14734786].
Found in complexes with one another: FZD2, OXT [PMID 14734786].
Found in complexes with one another: FZD2, PDGFA [PMID 14734786].
Found in complexes with one another: FZD2, PDGFB [PMID 14734786].
Found in complexes with one another: FZD2, POMC [PMID 14734786].
Found in complexes with one another: FZD2, PPY [PMID 14734786].
Found in complexes with one another: FZD2, PRL [PMID 14734786].
Found in complexes with one another: FZD2, PRLH [PMID 14734786].
Found in complexes with one another: FZD2, PYY [PMID 14734786].
Found in complexes with one another: FZD2, SCT [PMID 14734786].
Found in complexes with one another: FZD2, SHH [PMID 14734786].
Found in complexes with one another: FZD2, SST [PMID 14734786].
Found in complexes with one another: FZD2, TAC1 [PMID 14734786].
Found in complexes with one another: FZD2, TAC3 [PMID 14734786].
Found in complexes with one another: FZD2, TGFA [PMID 14734786].
Found in complexes with one another: FZD2, TGFB1 [PMID 14734786].
Found in complexes with one another: FZD2, TGFB2 [PMID 14734786].
Found in complexes with one another: FZD2, TGFB3 [PMID 14734786].
Found in complexes with one another: FZD2, THPO [PMID 14734786].
Found in complexes with one another: FZD2, TNF [PMID 14734786].
Found in complexes with one another: FZD2, TNFSF10 [PMID 14734786].
Found in complexes with one another: FZD2, TRH [PMID 14734786].
Found in complexes with one another: FZD2, TSHB [PMID 14734786].
Found in complexes with one another: FZD2, TXLNA [PMID 14734786].
Found in complexes with one another: FZD2, VEGFA [PMID 14734786].
Found in complexes with one another: FZD2, VEGFB [PMID 14734786].
Found in complexes with one another: FZD2, VEGFC [PMID 14734786].
Found in complexes with one another: FZD2, VEGFD [PMID 14734786].
Found in complexes with one another: FZD2, VIP [PMID 14734786].
Found in complexes with one another: FZD2, WNT1 [PMID 14734786].
Found in complexes with one another: FZD2, WNT10A [PMID 14734786].
Found in complexes with one another: FZD2, WNT10B [PMID 14734786].
Found in complexes with one another: FZD2, WNT11 [PMID 14734786].
Found in complexes with one another: FZD2, WNT16 [PMID 14734786].
Found in complexes with one another: FZD2, WNT2 [PMID 14734786].
Found in complexes with one another: FZD2, WNT2B [PMID 14734786].
Found in complexes with one another: FZD2, WNT3 [PMID 14734786].
Found in complexes with one another: FZD2, WNT3A [PMID 14734786].
Found in complexes with one another: FZD2, WNT4 [PMID 14734786].
Found in complexes with one another: FZD2, WNT5A [PMID 14734786].
Found in complexes with one another: FZD2, WNT5B [PMID 14734786].
Found in complexes with one another: FZD2, WNT6 [PMID 14734786].
Found in complexes with one another: FZD2, WNT7A [PMID 14734786].
Found in complexes with one another: FZD2, WNT7B [PMID 14734786].
Found in complexes with one another: FZD2, WNT8A [PMID 14734786].
Found in complexes with one another: FZD2, WNT8B [PMID 14734786].
Found in complexes with one another: FZD2, WNT9A [PMID 14734786].
Found in complexes with one another: FZD2, WNT9B [PMID 14734786].
Found in complexes with one another: FZD3, GNAS, GNB3, GNGT2 [PMID 14734786].
Found in complexes with one another: FZD3, GNB5 [PMID 14734786].
Found in complexes with one another: AGT, FZD3 [PMID 14734786].
Found in complexes with one another: AREG, FZD3 [PMID 14734786].
Found in complexes with one another: AVP, FZD3 [PMID 14734786].
Found in complexes with one another: BDNF, FZD3 [PMID 14734786].
Found in complexes with one another: BMP10, FZD3 [PMID 14734786].
Found in complexes with one another: BMP15, FZD3 [PMID 14734786].
Found in complexes with one another: BMP2, FZD3 [PMID 14734786].
Found in complexes with one another: BMP3, FZD3 [PMID 14734786].
Found in complexes with one another: BMP4, FZD3 [PMID 14734786].
Found in complexes with one another: BMP5, FZD3 [PMID 14734786].
Found in complexes with one another: BMP6, FZD3 [PMID 14734786].
Found in complexes with one another: BMP7, FZD3 [PMID 14734786].
Found in complexes with one another: BMP8B, FZD3 [PMID 14734786].
Found in complexes with one another: BTC, FZD3 [PMID 14734786].
Found in complexes with one another: CALCA, FZD3 [PMID 14734786].
Found in complexes with one another: CALCB, FZD3 [PMID 14734786].
Found in complexes with one another: CCK, FZD3 [PMID 14734786].
Found in complexes with one another: CD40LG, FZD3 [PMID 14734786].
Found in complexes with one another: CD80, FZD3 [PMID 14734786].
Found in complexes with one another: CD86, FZD3 [PMID 14734786].
Found in complexes with one another: CGA, FZD3 [PMID 14734786].
Found in complexes with one another: CRH, FZD3 [PMID 14734786].
Found in complexes with one another: CSF2, FZD3 [PMID 14734786].
Found in complexes with one another: CSF3, FZD3 [PMID 14734786].
Found in complexes with one another: CXCL8, FZD3 [PMID 14734786].
Found in complexes with one another: DBI, FZD3 [PMID 14734786].
Found in complexes with one another: DHH, FZD3 [PMID 14734786].
Found in complexes with one another: DLL1, FZD3 [PMID 14734786].
Found in complexes with one another: DLL3, FZD3 [PMID 14734786].
Found in complexes with one another: DLL4, FZD3 [PMID 14734786].
Found in complexes with one another: EDN1, FZD3 [PMID 14734786].
Found in complexes with one another: EDN2, FZD3 [PMID 14734786].
Found in complexes with one another: EDN3, FZD3 [PMID 14734786].
Found in complexes with one another: EGF, FZD3 [PMID 14734786].
Found in complexes with one another: EPO, FZD3 [PMID 14734786].
Found in complexes with one another: EREG, FZD3 [PMID 14734786].
Found in complexes with one another: FASLG, FZD3 [PMID 14734786].
Found in complexes with one another: FGF1, FZD3 [PMID 14734786].
Found in complexes with one another: FGF10, FZD3 [PMID 14734786].
Found in complexes with one another: FGF11, FZD3 [PMID 14734786].
Found in complexes with one another: FGF13, FZD3 [PMID 14734786].
Found in complexes with one another: FGF14, FZD3 [PMID 14734786].
Found in complexes with one another: FGF16, FZD3 [PMID 14734786].
Found in complexes with one another: FGF17, FZD3 [PMID 14734786].
Found in complexes with one another: FGF18, FZD3 [PMID 14734786].
Found in complexes with one another: FGF19, FZD3 [PMID 14734786].
Found in complexes with one another: FGF2, FZD3 [PMID 14734786].
Found in complexes with one another: FGF20, FZD3 [PMID 14734786].
Found in complexes with one another: FGF21, FZD3 [PMID 14734786].
Found in complexes with one another: FGF22, FZD3 [PMID 14734786].
Found in complexes with one another: FGF23, FZD3 [PMID 14734786].
Found in complexes with one another: FGF3, FZD3 [PMID 14734786].
Found in complexes with one another: FGF4, FZD3 [PMID 14734786].
Found in complexes with one another: FGF5, FZD3 [PMID 14734786].
Found in complexes with one another: FGF6, FZD3 [PMID 14734786].
Found in complexes with one another: FGF7, FZD3 [PMID 14734786].
Found in complexes with one another: FGF8, FZD3 [PMID 14734786].
Found in complexes with one another: FGF9, FZD3 [PMID 14734786].
Found in complexes with one another: FSHB, FZD3 [PMID 14734786].
Found in complexes with one another: FZD3, GAL [PMID 14734786].
Found in complexes with one another: FZD3, GAST [PMID 14734786].
Found in complexes with one another: FZD3, GCG [PMID 14734786].
Found in complexes with one another: FZD3, GDF10 [PMID 14734786].
Found in complexes with one another: FZD3, GDF11 [PMID 14734786].
Found in complexes with one another: FZD3, GDF2 [PMID 14734786].
Found in complexes with one another: FZD3, GDF3 [PMID 14734786].
Found in complexes with one another: FZD3, GDF5 [PMID 14734786].
Found in complexes with one another: FZD3, GDF6 [PMID 14734786].
Found in complexes with one another: FZD3, GDF7 [PMID 14734786].
Found in complexes with one another: FZD3, GDF9 [PMID 14734786].
Found in complexes with one another: FZD3, GDNF [PMID 14734786].
Found in complexes with one another: FZD3, GH1 [PMID 14734786].
Found in complexes with one another: FZD3, GHRH [PMID 14734786].
Found in complexes with one another: FZD3, GIP [PMID 14734786].
Found in complexes with one another: FZD3, GNRH1 [PMID 14734786].
Found in complexes with one another: FZD3, GRP [PMID 14734786].
Found in complexes with one another: FZD3, HBEGF [PMID 14734786].
Found in complexes with one another: FZD3, HGF [PMID 14734786].
Found in complexes with one another: FZD3, IFNA1 [PMID 14734786].
Found in complexes with one another: FZD3, IFNA10 [PMID 14734786].
Found in complexes with one another: FZD3, IFNA13 [PMID 14734786].
Found in complexes with one another: FZD3, IFNA14 [PMID 14734786].
Found in complexes with one another: FZD3, IFNA16 [PMID 14734786].
Found in complexes with one another: FZD3, IFNA17 [PMID 14734786].
Found in complexes with one another: FZD3, IFNA2 [PMID 14734786].
Found in complexes with one another: FZD3, IFNA21 [PMID 14734786].
Found in complexes with one another: FZD3, IFNA4 [PMID 14734786].
Found in complexes with one another: FZD3, IFNA5 [PMID 14734786].
Found in complexes with one another: FZD3, IFNA6 [PMID 14734786].
Found in complexes with one another: FZD3, IFNA7 [PMID 14734786].
Found in complexes with one another: FZD3, IFNA8 [PMID 14734786].
Found in complexes with one another: FZD3, IFNB1 [PMID 14734786].
Found in complexes with one another: FZD3, IFNG [PMID 14734786].
Found in complexes with one another: FZD3, IFNW1 [PMID 14734786].
Found in complexes with one another: FZD3, IGF1 [PMID 14734786].
Found in complexes with one another: FZD3, IGF2 [PMID 14734786].
Found in complexes with one another: FZD3, IHH [PMID 14734786].
Found in complexes with one another: FZD3, IL10 [PMID 14734786].
Found in complexes with one another: FZD3, IL11 [PMID 14734786].
Found in complexes with one another: FZD3, IL12A [PMID 14734786].
Found in complexes with one another: FZD3, IL12B [PMID 14734786].
Found in complexes with one another: FZD3, IL13 [PMID 14734786].
Found in complexes with one another: FZD3, IL15 [PMID 14734786].
Found in complexes with one another: FZD3, IL16 [PMID 14734786].
Found in complexes with one another: FZD3, IL17A [PMID 14734786].
Found in complexes with one another: FZD3, IL18 [PMID 14734786].
Found in complexes with one another: FZD3, IL1A [PMID 14734786].
Found in complexes with one another: FZD3, IL1B [PMID 14734786].
Found in complexes with one another: FZD3, IL3 [PMID 14734786].
Found in complexes with one another: FZD3, IL4 [PMID 14734786].
Found in complexes with one another: FZD3, IL5 [PMID 14734786].
Found in complexes with one another: FZD3, IL6 [PMID 14734786].
Found in complexes with one another: FZD3, IL7 [PMID 14734786].
Found in complexes with one another: FZD3, IL9 [PMID 14734786].
Found in complexes with one another: FZD3, INHA [PMID 14734786].
Found in complexes with one another: FZD3, INHBA [PMID 14734786].
Found in complexes with one another: FZD3, INHBB [PMID 14734786].
Found in complexes with one another: FZD3, INHBC [PMID 14734786].
Found in complexes with one another: FZD3, INHBE [PMID 14734786].
Found in complexes with one another: FZD3, INS [PMID 14734786].
Found in complexes with one another: FZD3, JAG1 [PMID 14734786].
Found in complexes with one another: FZD3, JAG2 [PMID 14734786].
Found in complexes with one another: FZD3, KITLG [PMID 14734786].
Found in complexes with one another: FZD3, KNG1 [PMID 14734786].
Found in complexes with one another: FZD3, LEP [PMID 14734786].
Found in complexes with one another: FZD3, LHB [PMID 14734786].
Found in complexes with one another: FZD3, LIF [PMID 14734786].
Found in complexes with one another: FZD3, LTA [PMID 14734786].
Found in complexes with one another: FZD3, MLN [PMID 14734786].
Found in complexes with one another: FZD3, MSTN [PMID 14734786].
Found in complexes with one another: FZD3, NDP [PMID 14734786].
Found in complexes with one another: FZD3, NGF [PMID 14734786].
Found in complexes with one another: FZD3, NODAL [PMID 14734786].
Found in complexes with one another: FZD3, NPPA [PMID 14734786].
Found in complexes with one another: FZD3, NPY [PMID 14734786].
Found in complexes with one another: FZD3, NRG1 [PMID 14734786].
Found in complexes with one another: FZD3, NRG2 [PMID 14734786].
Found in complexes with one another: FZD3, NRG3 [PMID 14734786].
Found in complexes with one another: FZD3, NRG4 [PMID 14734786].
Found in complexes with one another: FZD3, NTF3 [PMID 14734786].
Found in complexes with one another: FZD3, NTF4 [PMID 14734786].
Found in complexes with one another: FZD3, OXT [PMID 14734786].
Found in complexes with one another: FZD3, PDGFA [PMID 14734786].
Found in complexes with one another: FZD3, PDGFB [PMID 14734786].
Found in complexes with one another: FZD3, POMC [PMID 14734786].
Found in complexes with one another: FZD3, PPY [PMID 14734786].
Found in complexes with one another: FZD3, PRL [PMID 14734786].
Found in complexes with one another: FZD3, PRLH [PMID 14734786].
Found in complexes with one another: FZD3, PYY [PMID 14734786].
Found in complexes with one another: FZD3, SCT [PMID 14734786].
Found in complexes with one another: FZD3, SHH [PMID 14734786].
Found in complexes with one another: FZD3, SST [PMID 14734786].
Found in complexes with one another: FZD3, TAC1 [PMID 14734786].
Found in complexes with one another: FZD3, TAC3 [PMID 14734786].
Found in complexes with one another: FZD3, TGFA [PMID 14734786].
Found in complexes with one another: FZD3, TGFB1 [PMID 14734786].
Found in complexes with one another: FZD3, TGFB2 [PMID 14734786].
Found in complexes with one another: FZD3, TGFB3 [PMID 14734786].
Found in complexes with one another: FZD3, THPO [PMID 14734786].
Found in complexes with one another: FZD3, TNF [PMID 14734786].
Found in complexes with one another: FZD3, TNFSF10 [PMID 14734786].
Found in complexes with one another: FZD3, TRH [PMID 14734786].
Found in complexes with one another: FZD3, TSHB [PMID 14734786].
Found in complexes with one another: FZD3, TXLNA [PMID 14734786].
Found in complexes with one another: FZD3, VEGFA [PMID 14734786].
Found in complexes with one another: FZD3, VEGFB [PMID 14734786].
Found in complexes with one another: FZD3, VEGFC [PMID 14734786].
Found in complexes with one another: FZD3, VEGFD [PMID 14734786].
Found in complexes with one another: FZD3, VIP [PMID 14734786].
Found in complexes with one another: FZD3, WNT1 [PMID 14734786].
Found in complexes with one another: FZD3, WNT10A [PMID 14734786].
Found in complexes with one another: FZD3, WNT10B [PMID 14734786].
Found in complexes with one another: FZD3, WNT11 [PMID 14734786].
Found in complexes with one another: FZD3, WNT16 [PMID 14734786].
Found in complexes with one another: FZD3, WNT2 [PMID 14734786].
Found in complexes with one another: FZD3, WNT2B [PMID 14734786].
Found in complexes with one another: FZD3, WNT3 [PMID 14734786].
Found in complexes with one another: FZD3, WNT3A [PMID 14734786].
Found in complexes with one another: FZD3, WNT4 [PMID 14734786].
Found in complexes with one another: FZD3, WNT5A [PMID 14734786].
Found in complexes with one another: FZD3, WNT5B [PMID 14734786].
Found in complexes with one another: FZD3, WNT6 [PMID 14734786].
Found in complexes with one another: FZD3, WNT7A [PMID 14734786].
Found in complexes with one another: FZD3, WNT7B [PMID 14734786].
Found in complexes with one another: FZD3, WNT8A [PMID 14734786].
Found in complexes with one another: FZD3, WNT8B [PMID 14734786].
Found in complexes with one another: FZD3, WNT9A [PMID 14734786].
Found in complexes with one another: FZD3, WNT9B [PMID 14734786].
Found in complexes with one another: FZD4, GNAS, GNB3, GNGT2 [PMID 14734786].
Found in complexes with one another: FZD4, GNB5 [PMID 14734786].
Found in complexes with one another: AGT, FZD4 [PMID 14734786].
Found in complexes with one another: AREG, FZD4 [PMID 14734786].
Found in complexes with one another: AVP, FZD4 [PMID 14734786].
Found in complexes with one another: BDNF, FZD4 [PMID 14734786].
Found in complexes with one another: BMP10, FZD4 [PMID 14734786].
Found in complexes with one another: BMP15, FZD4 [PMID 14734786].
Found in complexes with one another: BMP2, FZD4 [PMID 14734786].
Found in complexes with one another: BMP3, FZD4 [PMID 14734786].
Found in complexes with one another: BMP4, FZD4 [PMID 14734786].
Found in complexes with one another: BMP5, FZD4 [PMID 14734786].
Found in complexes with one another: BMP6, FZD4 [PMID 14734786].
Found in complexes with one another: BMP7, FZD4 [PMID 14734786].
Found in complexes with one another: BMP8B, FZD4 [PMID 14734786].
Found in complexes with one another: BTC, FZD4 [PMID 14734786].
Found in complexes with one another: CALCA, FZD4 [PMID 14734786].
Found in complexes with one another: CALCB, FZD4 [PMID 14734786].
Found in complexes with one another: CCK, FZD4 [PMID 14734786].
Found in complexes with one another: CD40LG, FZD4 [PMID 14734786].
Found in complexes with one another: CD80, FZD4 [PMID 14734786].
Found in complexes with one another: CD86, FZD4 [PMID 14734786].
Found in complexes with one another: CGA, FZD4 [PMID 14734786].
Found in complexes with one another: CRH, FZD4 [PMID 14734786].
Found in complexes with one another: CSF2, FZD4 [PMID 14734786].
Found in complexes with one another: CSF3, FZD4 [PMID 14734786].
Found in complexes with one another: CXCL8, FZD4 [PMID 14734786].
Found in complexes with one another: DBI, FZD4 [PMID 14734786].
Found in complexes with one another: DHH, FZD4 [PMID 14734786].
Found in complexes with one another: DLL1, FZD4 [PMID 14734786].
Found in complexes with one another: DLL3, FZD4 [PMID 14734786].
Found in complexes with one another: DLL4, FZD4 [PMID 14734786].
Found in complexes with one another: EDN1, FZD4 [PMID 14734786].
Found in complexes with one another: EDN2, FZD4 [PMID 14734786].
Found in complexes with one another: EDN3, FZD4 [PMID 14734786].
Found in complexes with one another: EGF, FZD4 [PMID 14734786].
Found in complexes with one another: EPO, FZD4 [PMID 14734786].
Found in complexes with one another: EREG, FZD4 [PMID 14734786].
Found in complexes with one another: FASLG, FZD4 [PMID 14734786].
Found in complexes with one another: FGF1, FZD4 [PMID 14734786].
Found in complexes with one another: FGF10, FZD4 [PMID 14734786].
Found in complexes with one another: FGF11, FZD4 [PMID 14734786].
Found in complexes with one another: FGF13, FZD4 [PMID 14734786].
Found in complexes with one another: FGF14, FZD4 [PMID 14734786].
Found in complexes with one another: FGF16, FZD4 [PMID 14734786].
Found in complexes with one another: FGF17, FZD4 [PMID 14734786].
Found in complexes with one another: FGF18, FZD4 [PMID 14734786].
Found in complexes with one another: FGF19, FZD4 [PMID 14734786].
Found in complexes with one another: FGF2, FZD4 [PMID 14734786].
Found in complexes with one another: FGF20, FZD4 [PMID 14734786].
Found in complexes with one another: FGF21, FZD4 [PMID 14734786].
Found in complexes with one another: FGF22, FZD4 [PMID 14734786].
Found in complexes with one another: FGF23, FZD4 [PMID 14734786].
Found in complexes with one another: FGF3, FZD4 [PMID 14734786].
Found in complexes with one another: FGF4, FZD4 [PMID 14734786].
Found in complexes with one another: FGF5, FZD4 [PMID 14734786].
Found in complexes with one another: FGF6, FZD4 [PMID 14734786].
Found in complexes with one another: FGF7, FZD4 [PMID 14734786].
Found in complexes with one another: FGF8, FZD4 [PMID 14734786].
Found in complexes with one another: FGF9, FZD4 [PMID 14734786].
Found in complexes with one another: FSHB, FZD4 [PMID 14734786].
Found in complexes with one another: FZD4, GAL [PMID 14734786].
Found in complexes with one another: FZD4, GAST [PMID 14734786].
Found in complexes with one another: FZD4, GCG [PMID 14734786].
Found in complexes with one another: FZD4, GDF10 [PMID 14734786].
Found in complexes with one another: FZD4, GDF11 [PMID 14734786].
Found in complexes with one another: FZD4, GDF2 [PMID 14734786].
Found in complexes with one another: FZD4, GDF3 [PMID 14734786].
Found in complexes with one another: FZD4, GDF5 [PMID 14734786].
Found in complexes with one another: FZD4, GDF6 [PMID 14734786].
Found in complexes with one another: FZD4, GDF7 [PMID 14734786].
Found in complexes with one another: FZD4, GDF9 [PMID 14734786].
Found in complexes with one another: FZD4, GDNF [PMID 14734786].
Found in complexes with one another: FZD4, GH1 [PMID 14734786].
Found in complexes with one another: FZD4, GHRH [PMID 14734786].
Found in complexes with one another: FZD4, GIP [PMID 14734786].
Found in complexes with one another: FZD4, GNRH1 [PMID 14734786].
Found in complexes with one another: FZD4, GRP [PMID 14734786].
Found in complexes with one another: FZD4, HBEGF [PMID 14734786].
Found in complexes with one another: FZD4, HGF [PMID 14734786].
Found in complexes with one another: FZD4, IFNA1 [PMID 14734786].
Found in complexes with one another: FZD4, IFNA10 [PMID 14734786].
Found in complexes with one another: FZD4, IFNA13 [PMID 14734786].
Found in complexes with one another: FZD4, IFNA14 [PMID 14734786].
Found in complexes with one another: FZD4, IFNA16 [PMID 14734786].
Found in complexes with one another: FZD4, IFNA17 [PMID 14734786].
Found in complexes with one another: FZD4, IFNA2 [PMID 14734786].
Found in complexes with one another: FZD4, IFNA21 [PMID 14734786].
Found in complexes with one another: FZD4, IFNA4 [PMID 14734786].
Found in complexes with one another: FZD4, IFNA5 [PMID 14734786].
Found in complexes with one another: FZD4, IFNA6 [PMID 14734786].
Found in complexes with one another: FZD4, IFNA7 [PMID 14734786].
Found in complexes with one another: FZD4, IFNA8 [PMID 14734786].
Found in complexes with one another: FZD4, IFNB1 [PMID 14734786].
Found in complexes with one another: FZD4, IFNG [PMID 14734786].
Found in complexes with one another: FZD4, IFNW1 [PMID 14734786].
Found in complexes with one another: FZD4, IGF1 [PMID 14734786].
Found in complexes with one another: FZD4, IGF2 [PMID 14734786].
Found in complexes with one another: FZD4, IHH [PMID 14734786].
Found in complexes with one another: FZD4, IL10 [PMID 14734786].
Found in complexes with one another: FZD4, IL11 [PMID 14734786].
Found in complexes with one another: FZD4, IL12A [PMID 14734786].
Found in complexes with one another: FZD4, IL12B [PMID 14734786].
Found in complexes with one another: FZD4, IL13 [PMID 14734786].
Found in complexes with one another: FZD4, IL15 [PMID 14734786].
Found in complexes with one another: FZD4, IL16 [PMID 14734786].
Found in complexes with one another: FZD4, IL17A [PMID 14734786].
Found in complexes with one another: FZD4, IL18 [PMID 14734786].
Found in complexes with one another: FZD4, IL1A [PMID 14734786].
Found in complexes with one another: FZD4, IL1B [PMID 14734786].